EC 1.14.14.38: valine N-monooxygenase

Other names: CYP79D1; CYP79D2
Class: Oxidoreductases (EC 1.-.-.-) > Acting on paired donors, with incorporation or reduction of molecular oxygen. The oxygen incorporated need not be derived from O2 (EC 1.14.-.-) > With reduced flavin or flavoprotein as one donor, and incorporation of one atom of oxygen (EC 1.14.14.-)
Reaction catalysed:
- L-valine + 2 reduced [NADPH--hemoprotein reductase] + 2 O2 = (E)-2-methylpropanal oxime + 2 oxidized [NADPH--hemoprotein reductase] + CO2 + 3 H2O + 2 H(+)
Rhea reactions: L-valine + 2 reduced [NADPH--hemoprotein reductase] + 2 O2 = (E)-2-methylpropanal oxime + 2 oxidized [NADPH--hemoprotein reductase] + CO2 + 3 H2O + 2 H(+) (RHEA:28606)
Comments:
- This enzyme catalyzes two successive N-hydroxylations of L-valine, the committed step in the biosynthesis of the cyanogenic glucoside linamarin in Manihot esculenta (cassava).
- The product of the two hydroxylations, N,N-dihydroxy-L-valine, is labile and undergoes dehydration and decarboxylation that produce the (E) isomer of the oxime.
- It is still not known whether the decarboxylation is spontaneous or catalyzed by the enzyme.
- The enzyme can also accept L-isoleucine as substrate, with a lower activity.
- It is different from EC 1.14.14.39.
- Formerly EC 1.14.13.118.
Cofactors recorded on its proteins: heme (4)
Pathways recorded on its proteins:
- Secondary metabolite biosynthesis (3)

Swiss-Prot proteins (4 in 2 organisms):
- Lotus japonicus (Lotus corniculatus var. japonicus): CYP79D3 (Q6J541), CYP79D4 (Q6J540)
- Manihot esculenta (Cassava) (Jatropha manihot): CYP79D1 (Q9M7B8), CYP79D2 (Q9M7B7)
